Enzyme: dihydroorotate dehydrogenase (NAD+)
EC 1.3.1.14
Class: Oxidoreductases > Acting on the CH-CH group of donors > With NAD+ or NADP+ as acceptor
Systematic name: (S)-dihydroorotate:NAD+ oxidoreductase
Also called: orotate reductase (NADH); orotate reductase (NADH2); DHOdehase (ambiguous); DHOD (ambiguous); DHODase (ambiguous); dihydroorotate oxidase, pyrD (gene name)

Reaction
  (S)-dihydroorotate + NAD+ = orotate + NADH + H+

Reactions in KEGG
  (S)-Dihydroorotate + NAD+ <=> Orotate + H+ + NADH (R01869)

Substrates
  (S)-dihydroorotate; NAD+

Products
  orotate; NADH; H+

Pathways
  Pyrimidine metabolism (map00240)
  Metabolic pathways (map01100)

Comment
  Binds FMN, FAD and a [2Fe-2S] cluster. The enzyme consists of two subunits, an FMN binding catalytic subunit and a FAD and iron-sulfur binding electron transfer subunit [4]. The reaction, which takes place in the cytosol, is the only redox reaction in the de-novo biosynthesis of pyrimidine nucleotides. Other class 1 dihydroorotate dehydrogenases use either fumarate (EC 1.3.98.1) or NADP+ (EC 1.3.1.15) as electron acceptor. The membrane bound class 2 dihydroorotate dehydrogenase (EC 1.3.5.2) uses quinone as electron acceptor.

Orthologs
  dihydroorotate dehydrogenase (NAD+) catalytic subunit (pyrDI, K17828)

History
  EC 1.3.1.14 created 1972, modified 2011

References
  FRIEDMANN HC and VENNESLAND B. Purification and properties of dihydro-orotic dehydrogenase. J Biol Chem 233:1398-406 (1958) PMID:13610849
  FRIEDMANN HC and VENNESLAND B. Crystalline dihydroorotic dehydrogenase. J Biol Chem 235:1526-32 (1960) PMID:13825167
  LIEBERMAN I and KORNBERG A. Enzymic synthesis and breakdown of a pyrimidine, orotic acid. I. Dihydro-orotic dehydrogenase. Biochim Biophys Acta 12:223-34 (1953) PMID:13115431
  Nielsen FS et al. The B form of dihydroorotate dehydrogenase from Lactococcus lactis consists of two different subunits, encoded by the pyrDb and pyrK genes, and contains FMN, FAD, and [FeS] redox centers. J Biol Chem 271:29359-65 (1996) PMID:8910599
  Rowland P et al. Structure of dihydroorotate dehydrogenase B: electron transfer between two flavin groups bridged by an iron-sulphur cluster. Structure 8:1227-38 (2000) PMID:11188687
  Kahler AE et al. Biochemical characterization of the heteromeric Bacillus subtilis dihydroorotate dehydrogenase and its isolated subunits. Arch Biochem Biophys 371:191-201 (1999) PMID:10545205
  Marcinkeviciene J et al. Dihydroorotate dehydrogenase B of Enterococcus faecalis. Characterization and insights into chemical mechanism. Biochemistry 38:13129-37 (1999) PMID:10529184
